Hydroiodic acid
KEGG compound C05590
Also called: Hydrogen iodide

[Properties]
- Formula: HI
- Exact mass: 127.9123
- Mol weight: 127.91

[Reactions]
- Hydroiodic acid + 3-Iodo-L-tyrosine <=> Iodine + L-Tyrosine (R03539, EC 1.11.1.8)
- Hydroiodic acid + 3,5-Diiodo-L-tyrosine <=> 3-Iodo-L-tyrosine + Iodine (R03973, EC 1.11.1.8)
- [Thyroglobulin]-L-tyrosine + Iodine <=> [Thyroglobulin]-3-iodo-L-tyrosine + Hydroiodic acid (R08520, EC 1.11.1.8)
- [Thyroglobulin]-3-iodo-L-tyrosine + Iodine <=> [Thyroglobulin]-3,5-diiodo-L-tyrosine + Hydroiodic acid (R08521, EC 1.11.1.8)

[Cross-references]
- CAS: 10034-85-2
- PubChem: 7915
- ChEBI: 43451
- J-GLOBAL: J95.185D
